phosphatidylcholine biosynthesis III

Organism: Arabidopsis thaliana
Source: AraCyc 15.0

Reaction steps:
1. S-adenosyl-L-methionine + O-phosphoethanolamine => H+ + S-adenosyl-L-homocysteine + N-methylethanolamine phosphate (EC 2.1.1.103; 2.1.1.103-RXN)
   enzyme: phosphoethanolamine N-methyltransferase, encoded by AT5G14430.1, AT5G06050.1, AT1G48600.2, AT1G04430.1, AT1G73600.2; evidence: computational
   enzyme: phosphoethanolamine N-methyltransferase, encoded by AT3G18000.1; evidence: computational, experimental, PMID 11115895
2. H+ + N-methylethanolamine phosphate + CTP => CDP-N-methylethanolamine + diphosphate (EC 2.7.7.57; 2.7.7.57-RXN)
   no enzyme is linked to this step in the database
3. CDP-N-methylethanolamine + a 1,2-diacyl-sn-glycerol => a phosphatidyl-N-methylethanolamine + CMP + H+ (EC 2.7.8; RXN4FS-1)
   no enzyme is linked to this step in the database
4. S-adenosyl-L-methionine + a phosphatidyl-N-methylethanolamine => a phosphatidyl-N-dimethylethanolamine + H+ + S-adenosyl-L-homocysteine (EC 2.1.1.71; 2.1.1.71-RXN)
   enzyme: phosphatidyl-N-methylethanolamine N-methyltransferase, encoded by AT1G80860.1; evidence: computational
   enzyme: phosphatidyl-N-methylethanolamine N-methyltransferase, encoded by AT1G80860.2; evidence: experimental, PMID 19366698
5. S-adenosyl-L-methionine + a phosphatidyl-N-dimethylethanolamine => a phosphatidylcholine + S-adenosyl-L-homocysteine + H+ (EC 2.1.1.71; RXN4FS-2)
   enzyme: phosphatidyl-N-dimethylethanolamine N-methyltransferase, encoded by AT1G80860.2; evidence: experimental, PMID 19366698
   enzyme: phosphatidyl-N-methylethanolamine N-methyltransferase, encoded by AT1G80860.1; evidence: computational

Genes (7): AT5G14430, AT5G06050, XPL1, PMEAMT, AT1G04430, AT1G73600, PLMT

Identifier: PWY4FS-3
Pathway class: Phosphatidylcholine Biosynthesis
Part of: superpathway of phosphatidylcholine biosynthesis
Evidence: experimental
References: PMID 16666464, 16666397, 7998981

Summary:
Phosphatidylcholine is one of the major constituents of membrane phospholipids (see superpathway of phospholipid biosynthesis II (plants)). The phosphatidylcholine biosynthetic pathways vary among different organisms. 

There are at least four alternative routes have been reported in plants. Two additional routes were reported in animals[PMID 438165] and bacteria[PMID 10858449].

1) The Kennedy pathway (phosphatidylcholine biosynthesis I) depends on choline kinase and on the availability of choline. 

2) The second pathway (phosphatidylcholine biosynthesis II) depends on three consecutive N-methylation steps that are carried out on phospho-bases, phosphoethanolamine, phospho-N-methylethanolamine, and phospho-N-dimethylethanolamine. 

3) The third pathway (depicted here) depends on an initial N-methylation with phospho-base phosphoethanolamine, and followed by two downstream N-methylations on phosphatidyl-bases, phosphatidyl-N-methylethanolamine and phosphatidyl-N-dimethylethanolamine. In plants, phosphatidyl-N-methylethanolamine is believed to be derived from CDP-methylethanolamine, whereas in animals, it is a direct methylation product from phosphatidylethanolamine[PMID 438165]. 

4) The forth pathway (phosphatidylcholine biosynthesis IV) depends on two N-methylations with phospho-base phosphoethanolamine and phospho-N-methylethanolamine, followed by a downstream N-methylation on phosphatidyl-base phosphatidyl-N-dimethylethanolamine.

Radio tracer experiments with crude cell extracts suggested such a pathway in soybean and carrot [PMID 16666464].
